Curated chemical-gene interactions, Comparative Toxicogenomics Database
Organism: Danio rerio

The compound results in decreased expression of mRNA:
- slc6a3 (PMID 31905670)

The compound results in increased expression of mRNA:
- tp53 (PMID 31905670)

Interactions in context:
- TRPM7 gene mutant form results in increased susceptibility to the compound (PMID 24291744)

Effects on cell and tissue processes:
- the compound affects larval locomotory behavior (PMID 31905670)
- [the compound affects larval locomotory behavior] which affects swimming behavior (PMID 31905670)
- the compound results in increased neuron death, in Diencephalon, Dopaminergic Neurons (PMID 31905670)

Compound: 1-Methyl-4-phenylpyridinium (MeSH D015655)
